Curated chemical-gene interactions, Comparative Toxicogenomics Database
Organism: Drosophila melanogaster

Interactions in context:
- the compound results in increased activity of [GRD protein binds to LCCH3 protein] (PMID 15148245)
- the compound inhibits the reaction [1-(4-ethynylphenyl)-4-propyl-2,6,7-trioxabicyclo(2.2.2)octane binds to RDL protein] (PMID 7885191)

Compound: Muscimol (MeSH D009118)
